1,6-anhydro-N-acetylmuramate degradation in Sulfurimonas denitrificans (strain ATCC 33889 / DSM 1251) (Thiomicrospira denitrificans (strain ATCC 33889 / DSM 1251))

Class: Amino-sugar metabolism

Member: Anhydro-N-acetylmuramic acid kinase, gene anmK (Suden_2071), UniProt Q30NT6, EC 2.7.1.170
  1,6-anhydro-N-acetyl-beta-muramate + ATP + H2O = N-acetyl-D-muramate 6-phosphate + ADP + H(+) [RHEA:24952]
  Evidence for the pathway: by sequence model
